protein histidine kinase (CheA) (EC 2.7.-.-): catalytic mechanism

Chemotaxis Receptor A (CheA) is involved in the cytoplasmic phosphorylation cascade that couples changes in bacterial swimming behaviour to the external concentrations of attractants and repellents. CheA catalyses the trans-phosphorylation of CheY to generate intracellular signals between the membrane-spanning chemoreceptors and the flagellar motor. The CheA homodimer responds to asymmetric activation. Although there are two ATP-binding sites, one per CheA dimer, only a single binding domain at any given time can participate in catalysis. An aspartate reside of the chemoreceptor CheY is specifically phosphorylated as part of the chemotaxis cascade.
Reference protein: Chemotaxis protein CheA, cheA (Q56310) of Thermotoga maritima (strain ATCC 43589 / DSM 3109 / JCM 10099 / NBRC 100826 / MSB8)
Reaction: aspartate residue (CHEBI:32471) + ATP(3-) (CHEBI:57299) => ADP(3-) (CHEBI:456216) + 4-phospho-L-aspartic acid residue (CHEBI:137319)

Mechanism proposal 1 (rating 3 of 3): This kinase first phosphorylates His45, the phosphate group is then passed on to the nucleophilic Asp of the CheY substrate.
Step 1. His45, activated by Glu67, acts as a nucleophile towards the terminal phosphate group of ATP.
Step 2. The nucleophilic Asp of chemoreceptor Y (CheY) attacks the phosphorylated His45, removing the functional group and regenerating the active site.
Chemical components: enzyme-substrate complex formation, inferred reaction step, overall product formed, bimolecular nucleophilic substitution, enzyme-substrate complex cleavage, intermediate collapse, dephosphorylation, overall reactant used, intermediate formation, native state of enzyme regenerated
References: Structure of CheA, a Signal-Transducing Histidine Kinase (PMID:9989504); Dynamic Mechanism for the Autophosphorylation of CheA Histidine Kinase: Molecular Dynamics Simulations (PMID:16104748); Mechanism of CheA Protein Kinase Activation in Receptor Signaling Complexes† (PMID:10350484); Nucleotide binding by the histidine kinase CheA. (PMID:11276258); Mechanism for the autophosphorylation of CheA histidine kinase: QM/MM calculations. (PMID:21910494)

Catalytic residues:
- Asn409 (Asn409 in PDB 1i58 chain A, CATH 3.30.565.10): electrostatic stabiliser, hydrogen bond donor, metal ligand, steric role
- His45: activator, covalently attached, hydrogen bond donor, nucleofuge, nucleophile
- Glu67: electrostatic stabiliser, hydrogen bond acceptor, increase nucleophilicity
